Organism: Homo sapiens

Ligands in cell-cell communication lists:
1. SHH (Sonic hedgehog protein): listed by OmniPath ligrecextra

Receptor: GAS1+PTCH2